Pathway figure: Proposed pathway associated with K
Paper: Octapeptin C4 and polymyxin resistance occur via distinct pathways in an epidemic XDR Klebsiella pneumoniae ST258 isolate. Miranda E Pitt, et al. J Antimicrob Chemother. 2019 Mar;74(3):582-593. PMC6376851, F5

Caption: Proposed pathway associated with K. pneumoniae polymyxin and octapeptin C4 resistance observed in this study. (a) To facilitate resistance to polymyxins, genomic variations are acquired in TCSs. These encompass CrrAB, QseBC, PmrAB and PhoPQ with MgrB acting as a negative repressor. Once this pathway is activated during resistance, sensor histidine kinases (CrrB, QseC, PmrB and PhoQ) will phosphorylate response regulators (CrrA, QseB, PmrA and PhoP) and allow for the expression of target genes [crrC, unknown (?), pmrD and pmrHFIJKLM]. Disruptions in MgrB allow for the up-regulation of this pathway resulting in the expression of pmrHFIJKLM, which allows for Ara4N to be attached to phosphate groups on lipid A. The pEtN lipid A modification, facilitated via the pmrCAB operon, was not observed in this study. (b) The major disruptions identified during octapeptin C4 resistance were in the Mla and Pqi pathway. OmpC removes PLs from the outer membrane and transfers these to MlaA. PLs are transported across the periplasm via MlaC and transported to the MlaBDEF complex where the subsequent fate of PLs is unknown. An unknown porin complexes with PqiC to transport metabolites and potentially PLs across the periplasm via the PqiAB complex. Mutations in these pathways elevate the octapeptin C4 MIC and subsequently hydroxymyristate and palmitoylate are added to lipid A to potentially stabilize the outer membrane. This figure appears in colour in the online version of JAC and in black and white in the print version of JAC.
